SynGO synapse annotation of Kif1a
Organism: Mus musculus
Type: Gene Ontology causal activity model
Rationale: Figure 5: microscopic analyses showed motor protein KIF1A is involved in anterograde transport of SV precursors. "This sample was stained with anti-KIF1A antibody. As shown in Figure 5a, gradational staining was observed on the proximal side (left panel), becoming stronger in the regions closer to the ligated portions. In contrast, staining in regions distal to the ligated parts was significantly weaker (Figure 5a, right panel). In control samples, preabsorbed antibody supplemented with preimmune immunoglobulin G (IgG) was used as the primary antibody, and only much fainter background staining occurred. This means that the KIF1A in the axon is moving fast in the anterograde direction, strongly suggesting that it serves as a fast anterograde transporter. The lack of significant accumulation at the distal regions means that none or only very small fraction of KIF1A is transported retrogradely. Considering that KIFIA is not enriched in the synapse, KIF1A may be degraded there after traveling down the axon." "Which organelles are transported by KI F1A? To answer this question, we performed double staining of accumulated organelles at the proximal end of ligation. For this purpose, antibodies to several SV proteins (SV2, synaptotagmin, and synaptophysin) and a PM protein (syntaxin 1A) were used. All of them showed clear accumulation on the proximal side (Figures 5b-5d). No, or only weak, accumulation was observed on the distal side (data not shown). Thus, the major population of these proteins is demonstrated to be transported anterogradely.". Experimental description: M&M: "What then is the role of KIFIA in the axon? Its motor activity suggests that it serves as a motor for the fast anterograde axonal transport. This was confirmed by an axonal ligation experiment (H irokawa et al., 1991; Smith, 1980). A mouse was sacrificed 1 hr after ligation of its sciatic nerves."
Gene products: Kif1a

Annotated activities:
1. activity of Kif1a [immunodetection assay, microscopy: PMID 7539720]
   part of: anterograde synaptic vesicle transport [PMID 7539720]